microRNA: hsa-miR-575
Species: Homo sapiens
Database: DIANA-TarBase

Experimentally supported targets (81):
- AFF4 (ALF transcription elongation factor 4)
- AHCYL1 (adenosylhomocysteinase like 1)
- AJUBA (ajuba LIM protein)
- ANKRD11 (ankyrin repeat domain 11)
- ANPEP (alanyl aminopeptidase, membrane)
- APBB2 (amyloid beta precursor protein binding family B member 2)
- APH1B (aph-1B gamma-secretase subunit)
- ARG2 (arginase 2)
- ASB1 (ankyrin repeat and SOCS box containing 1)
- ASF1B (anti-silencing function 1B histone chaperone)
- ATP2A2 (ATPase sarcoplasmic/endoplasmic reticulum Ca2+ transporting 2)
- ATP2B1 (ATPase plasma membrane Ca2+ transporting 1)
- ATP5MC2 (ATP synthase membrane subunit c locus 2)
- ATP6AP2 (ATPase H+ transporting accessory protein 2)
- B4GALT5 (beta-1,4-galactosyltransferase 5)
- CBX1 (chromobox 1)
- CEMIP (cell migration inducing hyaluronidase 1)
- CEP170 (centrosomal protein 170)
- CERS2 (ceramide synthase 2)
- COL5A3 (collagen type V alpha 3 chain)
- COPS2 (COP9 signalosome subunit 2)
- COPS5 (COP9 signalosome subunit 5)
- CSNK1E (casein kinase 1 epsilon)
- CTNNB1 (catenin beta 1)
- DCTN4 (dynactin subunit 4)
- DDX42 (DEAD-box helicase 42)
- DFFA (DNA fragmentation factor subunit alpha)
- DYNC1H1 (dynein cytoplasmic 1 heavy chain 1)
- EIF1 (eukaryotic translation initiation factor 1)
- EIF3A (eukaryotic translation initiation factor 3 subunit A)
- EIF4A2 (eukaryotic translation initiation factor 4A2)
- EXOSC10 (exosome component 10)
- FAR1 (fatty acyl-CoA reductase 1)
- FASTKD4 (FASTK mitochondrial RNA regulator 4)
- FBXO7 (F-box protein 7)
- GAPVD1 (GTPase activating protein and VPS9 domains 1)
- GNB1 (G protein subunit beta 1)
- GNG5 (G protein subunit gamma 5)
- GRAMD1A (GRAM domain containing 1A)
- HIF1A (hypoxia inducible factor 1 subunit alpha)
- KYNU (kynureninase)
- LCOR (ligand dependent nuclear receptor corepressor)
- LSS (lanosterol synthase)
- MAK16 (MAK16 homolog)
- MCL1 (MCL1 apoptosis regulator, BCL2 family member)
- MCM7 (minichromosome maintenance complex component 7)
- MLLT10 (MLLT10 histone lysine methyltransferase DOT1L cofactor)
- MORF4L1 (mortality factor 4 like 1)
- NCOA4 (nuclear receptor coactivator 4)
- NSMCE2 (NSE2 SUMO ligase component of SMC5/6 complex)
- NUMA1 (nuclear mitotic apparatus protein 1)
- PAPSS1 (3'-phosphoadenosine 5'-phosphosulfate synthase 1)
- PCNX1 (pecanex 1)
- PLS3 (plastin 3)
- POGZ (pogo transposable element derived with ZNF domain)
- POU2F2 (POU class 2 homeobox 2)
- PPFIA1 (PPFI scaffold protein A1)
- PPP2R1A (protein phosphatase 2 scaffold subunit Aalpha)
- PREX1 (phosphatidylinositol-3,4,5-trisphosphate dependent Rac exchange factor 1)
- PRPF8 (pre-mRNA processing factor 8)
- PURA (purine rich element binding protein A)
- RAB3GAP2 (RAB3 GTPase activating non-catalytic protein subunit 2)
- RBM12B (RNA binding motif protein 12B)
- RPL15 (ribosomal protein L15)
- SEC61A1 (SEC61 translocon subunit alpha 1)
- SELENON (selenoprotein N)
- SLC35F5 (solute carrier family 35 member F5)
- SLC38A2 (solute carrier family 38 member 2)
- SNAPIN (SNAP associated protein)
- SSRP1 (structure specific recognition protein 1)
- STK35 (serine/threonine kinase 35)
- TAGLN2 (transgelin 2)
- TBC1D2B (TBC1 domain family member 2B)
- TMEM181 (transmembrane protein 181)
- TNPO1 (transportin 1)
- TPT1 (tumor protein, translationally-controlled 1)
- TRIM23 (tripartite motif containing 23)
- TRIM25 (tripartite motif containing 25)
- TXNRD1 (thioredoxin reductase 1)
- VDAC3 (voltage dependent anion channel 3)
- WEE1 (WEE1 G2 checkpoint kinase)
